COMMD3 (COMM domain containing 3)
Signalling relations curated in SPIKE. Organism: Homo sapiens.

- Interacts with: FHL2 (IP) [PMID 16713569]; ZNF337 (IP) [PMID 16169070]; COMMD1 [PMID 15799966]